MNXR206190: reaction in the MetaNetX namespace

Reaction: 6 alpha hydroxy taxol/ 6 alpha hydroxy paclitaxel + NADP(+) + H2O = paclitaxel + H(+) + O2 + NADPH
Mass and charge balanced.

The same reaction in each source database:
- VMH P4502C8: O2 + h + Nicotinamide adenine dinucleotide phosphate - reduced + paclitaxel => Water + Nicotinamide adenine dinucleotide phosphate + 6 alpha hydroxy taxol/ 6 alpha hydroxy paclitaxel
